REXO2
Organism: Homo sapiens
Identifier: Q9Y3B8
Protein name: Oligoribonuclease, mitochondrial

Regulation collected from pathway and interaction resources:
- AR (Androgen receptor) regulates transcription of REXO2 [HTRIdb; PMID 20610535]

Intercellular roles and location: intracellular